Toralactone
KEGG compound C17673

## Properties
  Formula: C15H12O5
  Exact mass: 272.0685
  Mol weight: 272.25

## Cross-references
  CAS: 41743-74-2
  PubChem: 96024016
  ChEBI: 78029
  KNApSAcK: C00032364
  J-GLOBAL: J516.545H
